Relations of Homo sapiens COL9A2 in Comparative Toxicogenomics Database, through Pathway Commons
This database curates links between chemicals and genes. Its gene-to-gene pairs are inferred by rule, often only because both genes are linked to the same chemical, so the cited papers may not show a direct effect.

COL9A2 has its expression controlled by NOG [PMID 27188386]; TGFB1 [PMID 30165855].
COL9A2 is affected by 17beta-estradiol [PMID 30165855]; 4,4'-sulfonyldiphenol [PMID 31601247]; Aflatoxin B2 alpha [PMID 30157460]; Arsenic [PMID 36861143]; BKM120 [PMID 36139627]; MeIQx [PMID 20816883]; N-methyl-4-phenylpyridinium [PMID 24810058]; acrylamide [PMID 32763439]; aflatoxin B1 [PMID 21641981]; all-trans-retinoic acid [PMID 16140955, 16604517]; aristolochic acid A [PMID 33212167]; arsenite(3-) [PMID 23974009]; benzo[a]pyrene [PMID 27901495]; benzo[e]pyrene [PMID 30157460]; bis(2-ethylhexyl) phthalate [PMID 31163220]; bisphenol A [PMID 29275510, 31601247]; cisplatin [PMID 27392435, 27594783]; cyclosporin A [PMID 20106945]; dorsomorphin [PMID 27188386]; entinostat [PMID 27188386]; gold molecular entity [PMID 34973136]; methapyrilene [PMID 30157460]; methylmercury chloride [PMID 28001369]; pentanal [PMID 26079696]; rotenone [PMID 32178731].
COL9A2 is affected by sotorasib [PMID 36139627]; thimerosal [PMID 27188386]; trametinib [PMID 36139627]; valproic acid [PMID 23179753, 24383497, 25979313, 26272509, 27188386, 28001369]; vorinostat [PMID 26272509, 27188386]; zoledronic acid [PMID 24714768].